Ox-Menaquinone-8-Oxidoreductases (cpd27734) in ModelSEED biochemistry

MetaCyc Ox-Menaquinone-8-Oxidoreductases

Formed in:
- Cytochromes-B + Red-Menaquinol-8-Oxidoreductases <=> Cytochromes-B-Reduced + Ox-Menaquinone-8-Oxidoreductases (rxn20186)
Consumed in:
- FeS-Proteins-Reduced + Ox-Menaquinone-8-Oxidoreductases <=> FeS-Proteins + Red-Menaquinol-8-Oxidoreductases (rxn27992)